apratoxin intermediate-[PCPII domain within AprJ NRPS] (cpd48616) in ModelSEED biochemistry

formula C47H76N6O14PR2S2, charge 1; SMILES *[NH2+][C@@H](COP(=O)(O)OCC(C)(C)[C@@H](O)C(=O)NCCC(=O)NCCSC(=O)[C@H](C)N(C)C(=O)[C@H](Cc1ccc(OC)cc1)NC(=O)/C(C)=C/C1CSC([C@@H](C)[C@@H](O)C[C@H](C)C[C@H](O)C(C)(C)C)=N1)C(*)=O

MetaCyc Apratoxin-Intermediate-PCP2-AprJ

Formed in:
- S-Adenosyl-L-methionine + L-alanyl-[PCPII domain within AprJ NRPS] + apratoxin intermediate-[PCPI domain within AprJ NRPS] <=> S-Adenosyl-homocysteine + 2 H+ + a holo-PCPI domain within [AprJ NRPS] + apratoxin intermediate-[PCPII domain within AprJ NRPS] (rxn57750)
Consumed in:
- S-Adenosyl-L-methionine + apratoxin intermediate-[PCPII domain within AprJ NRPS] + L-isoleucinyl-[PCP domain within AprK NRPS] <=> S-Adenosyl-homocysteine + 3 H+ + a holo-PCPII domain within [AprJ NRPS] + apratoxin intermediate-[PCP domain within AprK NRPS] (rxn57409)